Dio1 (MGI:MGI:94896)
GO-CAM causal activity model. Organism: Mus musculus.

Annotated activities:
- Dio1 has selenium binding; occurs in liver [direct assay: PMID 8419134]
- Dio1 has thyroxine 5'-deiodinase activity; occurs in liver [direct assay: PMID 8419134]